Caption: Plant and mammalian strategies for miRNA-directed, PAMP-triggered immunity. (A) In Arabidopsis, sensing of bacterial flagellin by the cognate receptor FLS2 induces transcription of miR-393a. This miRNA represses a key component of the auxin signalling pathway, which negatively regulates plant defence. Resistance is thus achieved, in this case, by inducing a repressor of a negative regulator of innate immunity. (B) In mouse macrophages, bacterial-derived LPS is sensed by TLR4 to promote rapid downregulation of let-7 MIRNA family members through as yet unidentified mechanisms (?). Downregulation of let-7 promotes enhanced accumulation of its targets, IL-6 and IL-10, with the former displaying pro-inflammatory properties and the latter preventing systemic inflammation. This results in the mounting of a balanced innate immune response that proceeds, therefore, through concomitant repression of a repressor of a positive regulator of defence, and repression of a repressor of a negative regulator of defence.
Paper: Micro-balancing innate immunity to Salmonella. Olivier Voinnet. EMBO J. 2011 May 18;30(10):1877-1879. PMC3098492, F1
Pathway figure: Plant and mammalian strategies for miRNA-directed, PAMP-triggered immunity
